IDH2: innate immunity interactions
Curated in InnateDB. Organism: Homo sapiens.

ADRB2 interacts with IDH2 (physical association). coimmunoprecipitation, epithelial cell, embryonic kidney cell line, PMID 23798571; affinity chromatography technology, PMID 23798571